bisphenol A (part 32 of 39)
Homo sapiens, Comparative Toxicogenomics Database, MeSH C006780

- [bisphenol A co-treated with Fulvestrant] results in decreased methylation of UHRF2 gene (PMID 31601247)
- [bisphenol A co-treated with Fulvestrant] results in decreased methylation of ULK1 gene (PMID 31601247)
- [bisphenol A co-treated with Fulvestrant] affects the methylation of UMAD1 gene (PMID 31601247)
- [[ginger extract results in increased abundance of Oils, Volatile] which co-treated with bisphenol A] affects the expression of UMAD1 protein (PMID 33376534)
- [bisphenol A co-treated with Fulvestrant] results in increased methylation of UNC13C gene (PMID 31601247)
- [bisphenol A co-treated with Fulvestrant] results in increased methylation of UNC5CL gene (PMID 31601247)
- [bisphenol A co-treated with Fulvestrant] results in increased methylation of UNC79 gene (PMID 31601247)
- [bisphenol A co-treated with Fulvestrant] results in decreased methylation of UNC93A gene (PMID 31601247)
- Melatonin inhibits the reaction [bisphenol A results in decreased expression of UNG mRNA] (PMID 36633214)
- [bisphenol A co-treated with Fulvestrant] results in increased methylation of UNKL gene (PMID 31601247)
- Melatonin inhibits the reaction [bisphenol A results in decreased expression of UQCRC2 protein] (PMID 36549428)
- [bisphenol A co-treated with Fulvestrant] results in increased methylation of URI1 gene (PMID 31601247)
- [bisphenol A co-treated with Fulvestrant] results in decreased methylation of USO1 gene (PMID 31601247)
- [[ginger extract results in increased abundance of Oils, Volatile] which co-treated with bisphenol A] affects the expression of USP24 protein (PMID 33376534)
- [bisphenol A co-treated with Fulvestrant] results in increased methylation of USP28 gene (PMID 31601247)
- [bisphenol A co-treated with Fulvestrant] results in decreased methylation of USP35 gene (PMID 31601247)
- [bisphenol A co-treated with Fulvestrant] results in decreased methylation of USP6NL gene (PMID 31601247)
- [Phenolsulfonphthalein deficiency co-treated with bisphenol A] results in increased expression of UTP3 protein (PMID 31629898)
- [bisphenol A co-treated with Fulvestrant] results in increased methylation of UTP6 gene (PMID 31601247)
- [Phenolsulfonphthalein deficiency co-treated with bisphenol A] results in increased expression of UTP6 protein (PMID 31629898)
- [bisphenol A co-treated with Fulvestrant] results in decreased methylation of UTS2B gene (PMID 31601247)
- [bisphenol A co-treated with Fulvestrant] results in increased methylation of UXS1 gene (PMID 31601247)
- [bisphenol A co-treated with Fulvestrant] results in decreased methylation of VAMP2 gene (PMID 31601247)
- [bisphenol A co-treated with Fulvestrant] results in decreased methylation of VAPA gene (PMID 31601247)
- [bisphenol A co-treated with Fulvestrant] results in increased methylation of VAV2 gene (PMID 31601247)
- [bisphenol A co-treated with Fulvestrant] affects the methylation of VAX1 gene (PMID 31601247)
- [bisphenol A co-treated with Fulvestrant] results in decreased methylation of VAX2 gene (PMID 31601247)
- Tamoxifen inhibits the reaction [bisphenol A results in decreased expression of VCAM1 protein] (PMID 33024228)
- Tamoxifen inhibits the reaction [bisphenol A results in decreased expression of VCL protein] (PMID 33024228)
- 4-(6-bromo-1,3-benzodioxol-5-yl)-3a,4,5,9b-3H-cyclopenta(c)quinoline inhibits the reaction [bisphenol A results in increased expression of VEGFA protein] (PMID 28964603)
- [bisphenol A co-treated with Fulvestrant] results in increased methylation of VEGFA gene (PMID 31601247)
- bisphenol A promotes the reaction [Oxygen deficiency results in increased secretion of VEGFA protein] (PMID 30851587)
- bisphenol A results in increased expression of and results in increased secretion of VEGFA protein (PMID 25982407)
- Fulvestrant inhibits the reaction [bisphenol A results in increased secretion of VEGFA protein] (PMID 18252963)
- [bisphenol A co-treated with Fulvestrant] results in decreased methylation of VEPH1 gene (PMID 31601247)
- [bisphenol A co-treated with Fulvestrant] results in decreased methylation of VGLL2 gene (PMID 31601247)
- [bisphenol A co-treated with Fulvestrant] results in increased methylation of VGLL3 gene (PMID 31601247)
- [bisphenol A co-treated with Fulvestrant] results in increased methylation of VILL gene (PMID 31601247)
- Fulvestrant inhibits the reaction [bisphenol A results in increased expression of VIM mRNA] (PMID 25690688)
- Fulvestrant inhibits the reaction [bisphenol A results in increased expression of VIM protein] (PMID 25690688, 26407941)
- Genistein inhibits the reaction [bisphenol A results in increased expression of VIM protein] (PMID 26407941)
- HTS 466284 inhibits the reaction [bisphenol A results in increased expression of VIM mRNA] (PMID 39809339)
- HTS 466284 inhibits the reaction [bisphenol A results in increased expression of VIM protein] (PMID 39809339)
- [Phenolsulfonphthalein deficiency co-treated with bisphenol A] results in increased expression of VIM protein (PMID 31629898)
- thermozymocidin inhibits the reaction [bisphenol A results in increased expression of VIM mRNA] (PMID 39809339)
- thermozymocidin inhibits the reaction [bisphenol A results in increased expression of VIM protein] (PMID 39809339)
- [bisphenol A co-treated with Fulvestrant] results in increased methylation of VIRMA gene (PMID 31601247)
- [bisphenol A co-treated with Fulvestrant] results in decreased methylation of VOPP1 gene (PMID 31601247)
- [[ginger extract results in increased abundance of Oils, Volatile] which co-treated with bisphenol A] affects the expression of VPS36 protein (PMID 33376534)
- [bisphenol A co-treated with Fulvestrant] results in increased methylation of VPS41 gene (PMID 31601247)
- [bisphenol A co-treated with Fulvestrant] results in increased methylation of VPS4A gene (PMID 31601247)
- [bisphenol A co-treated with Fulvestrant] results in decreased methylation of VPS53 gene (PMID 31601247)
- [bisphenol A co-treated with Fulvestrant] results in decreased methylation of VPS8 gene (PMID 31601247)
- [bisphenol A co-treated with Fulvestrant] results in increased methylation of VSIG1 gene (PMID 31601247)
- [bisphenol A co-treated with Fulvestrant] results in increased methylation of VSIG10 gene (PMID 31601247)
- [bisphenol A co-treated with Fulvestrant] results in decreased methylation of VSIG2 gene (PMID 31601247)
- [bisphenol A co-treated with Fulvestrant] results in decreased methylation of VSNL1 gene (PMID 31601247)
- [bisphenol A co-treated with Fulvestrant] results in decreased methylation of VSTM2A gene (PMID 31601247)
- [bisphenol A co-treated with Fulvestrant] results in decreased methylation of VTA1 gene (PMID 31601247)
- [ginger extract results in increased abundance of Oils, Volatile] inhibits the reaction [bisphenol A results in increased expression of VTN protein] (PMID 33376534)
- [bisphenol A co-treated with Fulvestrant] results in increased methylation of VWA3B gene (PMID 31601247)
- [bisphenol A co-treated with Fulvestrant] results in decreased methylation of VWA5A gene (PMID 31601247)
- [bisphenol A co-treated with Fulvestrant] results in decreased methylation of VWA5B1 gene (PMID 31601247)
- [bisphenol A co-treated with Fulvestrant] affects the methylation of VWA8 gene (PMID 31601247)
- [bisphenol A co-treated with Fulvestrant] results in decreased methylation of VWDE gene (PMID 31601247)
- [[ginger extract results in increased abundance of Oils, Volatile] which co-treated with bisphenol A] affects the expression of WASHC3 protein (PMID 33376534)
- [bisphenol A co-treated with Fulvestrant] results in increased methylation of WBP1L gene (PMID 31601247)
- [bisphenol A co-treated with Fulvestrant] results in decreased methylation of WDR25 gene (PMID 31601247)
- [bisphenol A co-treated with Fulvestrant] results in decreased methylation of WDR37 gene (PMID 31601247)
- [bisphenol A co-treated with Fulvestrant] results in decreased methylation of WDR38 gene (PMID 31601247)
- [bisphenol A co-treated with Fulvestrant] results in decreased methylation of WDR45B gene (PMID 31601247)
- [bisphenol A co-treated with Fulvestrant] results in decreased methylation of WDR47 gene (PMID 31601247)
- [bisphenol A co-treated with Fulvestrant] results in increased methylation of WDR88 gene (PMID 31601247)
- [bisphenol A co-treated with Fulvestrant] results in increased methylation of WFIKKN2 gene (PMID 31601247)
- [bisphenol A co-treated with Fulvestrant] results in increased methylation of WNK1 gene (PMID 31601247)
- [bisphenol A co-treated with Fulvestrant] results in decreased methylation of WNT10A gene (PMID 31601247)
- Decitabine inhibits the reaction [bisphenol A results in increased methylation of WNT2 promoter] (PMID 30303745)
- [bisphenol A co-treated with Fulvestrant] results in decreased methylation of WNT5A gene (PMID 31601247)
- [bisphenol A co-treated with Fulvestrant] results in increased methylation of WNT5B gene (PMID 31601247)
- [bisphenol A co-treated with Fulvestrant] results in decreased methylation of WT1 gene (PMID 31601247)
- [bisphenol A co-treated with Quercetin metabolite] results in increased expression of WT1 mRNA (PMID 36982678)
- [bisphenol A co-treated with Quercetin] results in increased expression of WT1 mRNA (PMID 36982678)
- [naringenin co-treated with bisphenol A] results in increased expression of WT1 mRNA (PMID 36235125)
- [naringenin metabolite co-treated with bisphenol A] results in increased expression of WT1 mRNA (PMID 36235125)
- [bisphenol A co-treated with Fulvestrant] results in decreased methylation of WWOX gene (PMID 31601247)
- YAP1 protein inhibits the reaction [bisphenol A results in increased expression of WWTR1 protein] (PMID 38103660)
- 4-phenylbutyric acid inhibits the reaction [bisphenol A results in increased expression of XBP1 protein alternative form] (PMID 36670177)
- sulforaphane inhibits the reaction [bisphenol A results in increased expression of XBP1 protein alternative form] (PMID 36670177)
- [bisphenol A co-treated with Fulvestrant] results in increased methylation of XIRP2 gene (PMID 31601247)
- [bisphenol A co-treated with Fulvestrant] results in increased methylation of XIST gene (PMID 31601247)
- [bisphenol A co-treated with Fulvestrant] results in decreased methylation of XKR4 gene (PMID 31601247)
- [bisphenol A co-treated with Fulvestrant] results in increased methylation of XKR6 gene (PMID 31601247)
- 4-(6-bromo-1,3-benzodioxol-5-yl)-3a,4,5,9b-3H-cyclopenta(c)quinoline inhibits the reaction [bisphenol A results in increased expression of XPO5 mRNA] (PMID 37610061)
- [bisphenol A co-treated with Fulvestrant] results in decreased methylation of XPO6 gene (PMID 31601247)
- Melatonin inhibits the reaction [bisphenol A results in decreased expression of XRCC1 mRNA] (PMID 36633214)
- Melatonin promotes the reaction [bisphenol A results in increased expression of XRCC4 mRNA] (PMID 36633214)
- [naringenin metabolite co-treated with bisphenol A] results in decreased expression of XRCC5 mRNA (PMID 36235125)
- [bisphenol A co-treated with Fulvestrant] results in increased methylation of XXYLT1 gene (PMID 31601247)
- [bisphenol A co-treated with Fulvestrant] results in increased methylation of YAF2 gene (PMID 31601247)
- [ginger extract results in increased abundance of Oils, Volatile] inhibits the reaction [bisphenol A results in increased expression of YBEY protein] (PMID 33376534)
- [Phenolsulfonphthalein deficiency co-treated with bisphenol A] results in increased expression of YBX3 protein (PMID 31629898)
- [ginger extract results in increased abundance of Oils, Volatile] inhibits the reaction [bisphenol A results in increased expression of YIPF5 protein] (PMID 33376534)
- [bisphenol A co-treated with Fulvestrant] results in increased methylation of YJU2 gene (PMID 31601247)
- [bisphenol A co-treated with Fulvestrant] results in decreased methylation of YTHDF2 gene (PMID 31601247)
- bisindolylmaleimide I inhibits the reaction [bisphenol A results in increased expression of YY1 protein] (PMID 32363662)
- [bisphenol A co-treated with Fulvestrant] results in increased methylation of YY1 gene (PMID 31601247)
- [bisphenol A co-treated with Tetradecanoylphorbol Acetate] results in increased expression of YY1 protein (PMID 32363662)
- [bisphenol A co-treated with Fulvestrant] results in increased methylation of ZAP70 gene (PMID 31601247)
- [bisphenol A co-treated with Fulvestrant] results in decreased methylation of ZBTB18 gene (PMID 31601247)
- [bisphenol A co-treated with Fulvestrant] results in decreased methylation of ZBTB25 gene (PMID 31601247)
- [bisphenol A co-treated with Fulvestrant] results in increased methylation of ZBTB7A gene (PMID 31601247)
- [bisphenol A co-treated with Fulvestrant] affects the methylation of ZBTB7C gene (PMID 31601247)
- [bisphenol A co-treated with Fulvestrant] affects the methylation of ZC3H12D gene (PMID 31601247)
- [bisphenol A co-treated with Fulvestrant] results in increased methylation of ZC3H8 gene (PMID 31601247)
- [bisphenol A co-treated with Fulvestrant] results in decreased methylation of ZDHHC1 gene (PMID 31601247)
- [bisphenol A co-treated with Fulvestrant] results in decreased methylation of ZDHHC11 gene (PMID 31601247)
- [bisphenol A co-treated with Fulvestrant] affects the methylation of ZDHHC14 gene (PMID 31601247)
- [bisphenol A co-treated with Fulvestrant] results in decreased methylation of ZDHHC18 gene (PMID 31601247)
- [bisphenol A co-treated with Fulvestrant] results in increased methylation of ZDHHC2 gene (PMID 31601247)
- [bisphenol A co-treated with Fulvestrant] results in increased methylation of ZFAT gene (PMID 31601247)
- [bisphenol A co-treated with Fulvestrant] results in increased methylation of ZFHX4 gene (PMID 31601247)
- [bisphenol A co-treated with Fulvestrant] results in decreased methylation of ZFP28 gene (PMID 31601247)
- [bisphenol A co-treated with Fulvestrant] results in decreased methylation of ZFP37 gene (PMID 31601247)
- [bisphenol A co-treated with Fulvestrant] results in increased methylation of ZFP57 gene (PMID 31601247)
- [bisphenol A co-treated with Fulvestrant] results in increased methylation of ZFR2 gene (PMID 31601247)
- [bisphenol A co-treated with Fulvestrant] results in decreased methylation of ZFYVE27 gene (PMID 31601247)
- [bisphenol A co-treated with Fulvestrant] affects the methylation of ZFYVE9 gene (PMID 31601247)
- [bisphenol A co-treated with Fulvestrant] results in increased methylation of ZIC2 gene (PMID 31601247)
- [bisphenol A co-treated with Fulvestrant] affects the methylation of ZKSCAN3 gene (PMID 31601247)
- [bisphenol A co-treated with Fulvestrant] results in increased methylation of ZMIZ1 gene (PMID 31601247)
- [bisphenol A co-treated with Fulvestrant] results in increased methylation of ZNF146 gene (PMID 31601247)
- [bisphenol A co-treated with Fulvestrant] results in increased methylation of ZNF207 gene (PMID 31601247)
- [bisphenol A co-treated with Fulvestrant] results in increased methylation of ZNF211 gene (PMID 31601247)
- [bisphenol A co-treated with Fulvestrant] results in increased methylation of ZNF215 gene (PMID 31601247)
- [bisphenol A co-treated with Fulvestrant] results in increased methylation of ZNF236-DT gene (PMID 31601247)
- [bisphenol A co-treated with Fulvestrant] results in increased methylation of ZNF264 gene (PMID 31601247)
- [bisphenol A co-treated with Fulvestrant] results in increased methylation of ZNF273 gene (PMID 31601247)
- [bisphenol A co-treated with Fulvestrant] results in decreased methylation of ZNF282 gene (PMID 31601247)
- [bisphenol A co-treated with Fulvestrant] results in increased methylation of ZNF300 gene (PMID 31601247)
- [bisphenol A co-treated with Fulvestrant] results in decreased methylation of ZNF345 gene (PMID 31601247)
- [bisphenol A co-treated with Fulvestrant] results in increased methylation of ZNF346 gene (PMID 31601247)
- [bisphenol A co-treated with Fulvestrant] results in decreased methylation of ZNF347 gene (PMID 31601247)
- [bisphenol A co-treated with Fulvestrant] results in increased methylation of ZNF365 gene (PMID 31601247)
- [bisphenol A co-treated with Fulvestrant] results in increased methylation of ZNF385B gene (PMID 31601247)
- [bisphenol A co-treated with Fulvestrant] results in decreased methylation of ZNF385D gene (PMID 31601247)
- [bisphenol A co-treated with Fulvestrant] results in increased methylation of ZNF404 gene (PMID 31601247)
- [bisphenol A co-treated with Fulvestrant] results in decreased methylation of ZNF423 gene (PMID 31601247)
- [ginger extract results in increased abundance of Oils, Volatile] inhibits the reaction [bisphenol A results in decreased expression of ZNF428 protein] (PMID 33376534)
- [bisphenol A co-treated with Fulvestrant] results in increased methylation of ZNF436 gene (PMID 31601247)
- [bisphenol A co-treated with Fulvestrant] results in increased methylation of ZNF496 gene (PMID 31601247)
- [bisphenol A co-treated with Fulvestrant] results in decreased methylation of ZNF528 gene (PMID 31601247)
- [bisphenol A co-treated with Fulvestrant] results in decreased methylation of ZNF566-AS1 gene (PMID 31601247)
- [bisphenol A co-treated with Fulvestrant] results in decreased methylation of ZNF567 gene (PMID 31601247)
- [bisphenol A co-treated with Fulvestrant] results in increased methylation of ZNF568 gene (PMID 31601247)
- [bisphenol A co-treated with Fulvestrant] results in increased methylation of ZNF569 gene (PMID 31601247)
- [bisphenol A co-treated with Fulvestrant] results in decreased methylation of ZNF573 gene (PMID 31601247)
- [bisphenol A co-treated with Fulvestrant] results in decreased methylation of ZNF587 gene (PMID 31601247)
- [ginger extract results in increased abundance of Oils, Volatile] inhibits the reaction [bisphenol A results in decreased expression of ZNF593 protein] (PMID 33376534)
- [bisphenol A co-treated with Fulvestrant] results in increased methylation of ZNF608 gene (PMID 31601247)
- [bisphenol A co-treated with Fulvestrant] results in decreased methylation of ZNF616 gene (PMID 31601247)
- [bisphenol A co-treated with Fulvestrant] results in decreased methylation of ZNF618 gene (PMID 31601247)
- [bisphenol A co-treated with Fulvestrant] results in increased methylation of ZNF622 gene (PMID 31601247)
- [bisphenol A co-treated with Fulvestrant] results in increased methylation of ZNF671 gene (PMID 31601247)
- [bisphenol A co-treated with Fulvestrant] results in increased methylation of ZNF679 gene (PMID 31601247)
- [bisphenol A co-treated with Fulvestrant] results in increased methylation of ZNF692 gene (PMID 31601247)
- [bisphenol A co-treated with Fulvestrant] results in increased methylation of ZNF705A gene (PMID 31601247)
- bisphenol A results in increased expression of and results in increased methylation of ZNF747 mRNA (PMID 38354435)
- [bisphenol A co-treated with Fulvestrant] results in decreased methylation of ZNF781 gene (PMID 31601247)
- [bisphenol A co-treated with Fulvestrant] affects the methylation of ZNF804B gene (PMID 31601247)
- [bisphenol A co-treated with Fulvestrant] results in increased methylation of ZNF845 gene (PMID 31601247)
- [bisphenol A co-treated with Fulvestrant] results in increased methylation of ZNF91 gene (PMID 31601247)
- bisphenol A results in decreased expression of and results in increased methylation of ZNHIT2 mRNA (PMID 38354435)
- [bisphenol A co-treated with Fulvestrant] results in increased methylation of ZPLD1 gene (PMID 31601247)
- [bisphenol A co-treated with Fulvestrant] results in decreased methylation of ZSCAN18 gene (PMID 31601247)
- [bisphenol A co-treated with Fulvestrant] results in decreased methylation of ZSCAN31 gene (PMID 31601247)
- [[ginger extract results in increased abundance of Oils, Volatile] which co-treated with bisphenol A] affects the expression of ZWILCH protein (PMID 33376534)

Effects on cell and tissue processes:
- bisphenol A affects acetate biosynthetic process, in Hep G2 Cells (PMID 31121516)
- bisphenol A affects actin cytoskeleton organization, in Osteoblasts, Cell Line (PMID 32963737)
- [bisphenol A affects actin cytoskeleton organization] which results in decreased filamentous actin, in Osteoblasts, Cell Line (PMID 32963737)
- daidzein inhibits the reaction [[bisphenol A affects actin cytoskeleton organization] which results in decreased filamentous actin], in Osteoblasts, Cell Line (PMID 32963737)
- Equol inhibits the reaction [[bisphenol A affects actin cytoskeleton organization] which results in decreased filamentous actin], in Osteoblasts, Cell Line (PMID 32963737)
- Estradiol inhibits the reaction [[bisphenol A affects actin cytoskeleton organization] which results in decreased filamentous actin], in Osteoblasts, Cell Line (PMID 32963737)
- Genistein inhibits the reaction [[bisphenol A affects actin cytoskeleton organization] which results in decreased filamentous actin], in Osteoblasts, Cell Line (PMID 32963737)
- [Phenolsulfonphthalein deficiency co-treated with bisphenol A] results in increased actin cytoskeleton reorganization, in A549 Cells, Actin Cytoskeleton (PMID 31629898)
- bisphenol A results in increased actin filament depolymerization, in Sertoli Cells, Cells, Cultured (PMID 24532171)
- bisphenol A results in decreased activation of protein kinase B activity, in HCT116 Cells (PMID 30036487)
- bisphenol A results in decreased activation of protein kinase B activity, in Hepatocytes, Cell Line (PMID 29793316)
- bisphenol A results in increased activation of protein kinase B activity, in Mammary Glands, Human, Cell Line, Tumor (PMID 29330934)
- bisphenol A results in increased activation of protein kinase B activity, in Endothelial Cells, Hybrid Cells (PMID 32559890)
- Curcumin inhibits the reaction [bisphenol A results in decreased activation of protein kinase B activity], in Hepatocytes, Cell Line (PMID 29793316)
- Melatonin inhibits the reaction [bisphenol A results in increased activation of protein kinase B activity], in Mammary Glands, Human, Cell Line, Tumor (PMID 29330934)
- pyrazolanthrone inhibits the reaction [bisphenol A results in decreased activation of protein kinase B activity], in Hepatocytes, Cell Line (PMID 29793316)
- bisphenol A results in increased adipose tissue development, in Adipose Tissue (PMID 27187982)
- bisphenol A affects aggressive behavior (PMID 25307304)
- bisphenol A affects alanine biosynthetic process, in Hep G2 Cells (PMID 31121516)
- [bisphenol A affects alanine biosynthetic process] which results in increased secretion of Alanine, in Hep G2 Cells (PMID 31121516)
- alternariol affects the reaction [bisphenol A results in increased alkaline phosphatase activity], in Endometrium, Cell Line, Tumor, Intracellular Space (PMID 31733320)
- [bisphenol A co-treated with Zearalenone] results in increased alkaline phosphatase activity, in Endometrium, Cell Line, Tumor, Intracellular Space (PMID 31733320)
- bisphenol A inhibits the reaction [beta-glycerophosphoric acid results in increased alkaline phosphatase activity], in Bone and Bones, Cell Line, Tumor (PMID 35780740)
- bisphenol A results in increased alkaline phosphatase activity, in Endometrium, Cell Line, Tumor, Intracellular Space (PMID 31733320)
- Fulvestrant inhibits the reaction [bisphenol A results in increased alkaline phosphatase activity], in Endometrium, Cell Line, Tumor, Intracellular Space (PMID 31733320)
- bisphenol A affects amino acid biosynthetic process, in Hep G2 Cells (PMID 31121516)
- [bisphenol A affects amino acid biosynthetic process] which results in increased secretion of Alanine, in Hep G2 Cells (PMID 31121516)
- [bisphenol A affects amino acid biosynthetic process] which results in increased secretion of Glycine, in Hep G2 Cells (PMID 31121516)
- benzyloxyaspartate affects the reaction [[bisphenol A affects amino acid transport] which affects the uptake of D-Aspartic Acid], in Hep G2 Cells (PMID 32363662)
- bisphenol A affects amino acid transport, in Hep G2 Cells (PMID 32363662)
- [bisphenol A affects amino acid transport] which affects the uptake of D-Aspartic Acid, in Hep G2 Cells (PMID 32363662)
- Dactinomycin affects the reaction [[bisphenol A affects amino acid transport] which affects the uptake of D-Aspartic Acid], in Hep G2 Cells (PMID 32363662)
- dihydrokainic acid affects the reaction [[bisphenol A affects amino acid transport] which affects the uptake of D-Aspartic Acid], in Hep G2 Cells (PMID 32363662)
- [bisphenol A results in increased negative regulation of peptidyl-threonine phosphorylation] which results in decreased AMP-activated protein kinase activity, in Retinal Pigment Epithelium, Cell Line (PMID 34664771)
- [bisphenol A results in increased positive regulation of reactive oxygen species biosynthetic process] which results in decreased AMP-activated protein kinase activity, in Retinal Pigment Epithelium, Cell Line (PMID 34664771)
- 4-(5H-dibenzo(a,d)cyclohepten-5-ylidene)-1-(4-(2H-tetrazol-5-yl)butyl)piperidine inhibits the reaction [bisphenol A results in decreased apoptotic process], in Prostate, Epithelial Cells (PMID 32753632)
- 4-(6-bromo-1,3-benzodioxol-5-yl)-3a,4,5,9b-3H-cyclopenta(c)quinoline inhibits the reaction [bisphenol A results in increased apoptotic process], in Insulin-Secreting Cells, Cell Line, Transformed (PMID 35461094)
- Acetylcysteine inhibits the reaction [bisphenol A results in increased apoptotic process], in Insulin-Secreting Cells, Cell Line, Transformed (PMID 35461094, 35563431)
- astaxanthine inhibits the reaction [bisphenol A results in increased apoptotic process], in Dermis, Fibroblasts, Cells, Cultured (PMID 34439521)
- benzyloxycarbonyltyrosyl-valyl-alanyl-aspartic acid fluoromethyl ketone inhibits the reaction [bisphenol A results in increased apoptotic process], in Brain (PMID 35439536)
- bisphenol A affects apoptotic process, in MCF-7 Cells (PMID 31916403)
- [bisphenol A co-treated with 4-cumylphenol] affects apoptotic process, in MCF-7 Cells (PMID 31916403)
- [bisphenol A co-treated with methylparaben co-treated with perfluorooctanoic acid] results in decreased apoptotic process, in Breast, Epithelial Cells, Cell Line (PMID 29846718)
- bisphenol A inhibits the reaction [Estrogens deficiency results in increased apoptotic process], in Breast, Cell Line, Tumor (PMID 14703490)
- bisphenol A inhibits the reaction [[Phenolsulfonphthalein deficiency co-treated with Doxorubicin deficiency] results in decreased apoptotic process], in A549 Cells (PMID 31629898)
- bisphenol A inhibits the reaction [[Phenolsulfonphthalein deficiency co-treated with Paclitaxel deficiency] results in decreased apoptotic process], in A549 Cells (PMID 31629898)
- bisphenol A inhibits the reaction [Progesterone results in increased apoptotic process], in MCF-7 Cells (PMID 37009741)
- bisphenol A inhibits the reaction [Tamoxifen results in decreased apoptotic process], in Mammary Glands, Human, Cell Line, Tumor (PMID 30467747)
- bisphenol A inhibits the reaction [Tamoxifen results in increased apoptotic process], in MCF-7 Cells (PMID 30467747)
- bisphenol A inhibits the reaction [Vincristine results in increased apoptotic process], in Blood, Cell Line, Tumor (PMID 36181250)
- bisphenol A results in decreased apoptotic process, in Hep G2 Cells (PMID 26397976)
- bisphenol A results in decreased apoptotic process, in Prostate, Epithelial Cells (PMID 32753632)
- bisphenol A results in decreased apoptotic process, in Urinary Bladder, Cell Line, Tumor (PMID 38372072)
- bisphenol A results in increased apoptotic process, in Fetal Blood, Neural Stem Cells, Cells, Cultured (PMID 31400064)
- bisphenol A results in increased apoptotic process, in Colon, Goblet Cells, Cell Line, Tumor (PMID 30841469)
- bisphenol A results in increased apoptotic process, in Trophoblasts, Cell Line (PMID 34537452)
- bisphenol A results in increased apoptotic process, in Dermis, Fibroblasts, Cells, Cultured (PMID 34439521)
- bisphenol A results in increased apoptotic process, in Brain (PMID 35439536)
- bisphenol A results in increased apoptotic process, in Spleen, B-Lymphocytes, Cell Line (PMID 37257343)
- bisphenol A results in increased apoptotic process, in Insulin-Secreting Cells, Cell Line, Transformed (PMID 35461094, 35563431)
- bisphenol A results in increased apoptotic process, in Urinary Bladder, Cell Line (PMID 38372072)
- bisphenol A results in increased apoptotic process, in Ovary, Granulosa Cells, Cell Line, Tumor (PMID 38421590)
- Calcitriol inhibits the reaction [bisphenol A results in increased apoptotic process], in Ovary, Granulosa Cells, Cell Line, Tumor (PMID 38421590)
- ESR2 protein affects the reaction [bisphenol A results in increased apoptotic process], in Insulin-Secreting Cells, Cell Line, Transformed (PMID 35461094)
- [Estradiol co-treated with bisphenol A] results in decreased apoptotic process, in MCF-7 Cells (PMID 24156707)
- [Fulvestrant co-treated with bisphenol A] results in decreased apoptotic process, in Hep G2 Cells (PMID 26397976)
- Fulvestrant inhibits the reaction [bisphenol A results in increased apoptotic process], in Trophoblasts, Cell Line (PMID 34537452)
- Fulvestrant inhibits the reaction [bisphenol A results in increased apoptotic process], in Brain (PMID 35439536)
- Fulvestrant inhibits the reaction [bisphenol A results in increased apoptotic process], in Insulin-Secreting Cells, Cell Line, Transformed (PMID 35461094, 35563431)
